ATP2C2
Organism: Homo sapiens
Protein name: Calcium-transporting ATPase type 2C member 2

Ligands in cell-cell communication lists:
- Sodium: listed by MetaLinksDB; metabolite activation; score 813